MNXR169571: reaction in the MetaNetX namespace

Reaction: (5,12,18R)-trihydroxy-(6Z,8E,10E,14Z,16E)-eicosapentaenoate = (18R)-hydroxy-(5Z,8Z,11Z,14Z,16E)-eicosapentaenoate + O2
Mass and charge balanced.
Compounds:
- (5,12,18R)-trihydroxy-(6Z,8E,10E,14Z,16E)-eicosapentaenoate (MNXM172668; chebi:133822), C20H29O5, charge -1, SMILES CC[C@@H](O)/C=C/C=C\CC(O)/C=C/C=C/C=C\C(O)CCCC(=O)[O-]
- (18R)-hydroxy-(5Z,8Z,11Z,14Z,16E)-eicosapentaenoate (MNXM730433; chebi:90818), C20H29O3, charge -1, SMILES CC[C@@H](O)/C=C/C=C\C/C=C\C/C=C\C/C=C\CCCC(=O)[O-]
- O2 (MNXM735438; chebi:15379), O2, charge 0, SMILES O=O

The same reaction in each source database:
- Rhea 50868: (18R)-hydroxy-(5Z,8Z,11Z,14Z,16E)-eicosapentaenoate + O2 = (5,12,18R)-trihydroxy-(6Z,8E,10E,14Z,16E)-eicosapentaenoate
